EC 3.4.22.14: actinidain (BRENDA) (part 2 of 2)
Reaction: Similar to that of papain

kcat:
- pH-dependence of turnover number; Actinidia chinensis [Boland 1973]
- 0.029 s-1 for benzoyl-Arg 4-nitroanilide; Actinidia chinensis [Baker 1980a]
- 0.7 s-1 for acetyl-Lys methyl ester; Actinidia chinensis [Baker 1980a]
- 2.6 s-1 for benzoyl-L-Arg ethyl ester (pH 5.6, 25°C, in 0.3 M KCl); Actinidia chinensis [McDowall 1970]
- 20.74 s-1 for casein (pH 8.5, 20°C, immobilized actinidin); Actinidia deliciosa [Homaei 2015]
- 29 s-1 for benzyloxycarbonyl-Lys p-nitrophenyl ester; Actinidia chinensis [Baker 1980a]
- 29.2 s-1 for casein (pH 8.5, 20°C, free actinidin); Actinidia deliciosa [Homaei 2015]
- 3.4 s-1 for benzyloxycarbonyl 4-nitrophenyl ester; Actinidia chinensis [Baker 1980a]
- 33 s-1 for Nalpha-benzyloxycarbonyl-L-Lys p-nitrophenyl ester; Actinidia chinensis [Brocklehurst 1981]
- 4.5 s-1 for benzoyl-Arg ethyl ester; Actinidia chinensis [Baker 1980a]
- 42.8 s-1 for N-alpha-benzyloxycarbonyl-L-lysine 4-nitrophenyl ester (pH 6.5, 27°C); Actinidia deliciosa [Chalabi 2014]
- 5.8 s-1 for benzoyl-Gly p-nitrophenyl ester; Actinidia chinensis [Baker 1980a]
- 6 s-1 for Benzyloxycarbonyl-Lys methyl ester; Actinidia chinensis [Baker 1980a]

kcat/KM:
- 1300 mM-1 s-1 for casein (pH 8.5, 20°C, immobilized actinidin); Actinidia deliciosa [Homaei 2015]
- 2330 mM-1 s-1 for casein (pH 8.5, 20°C, free actinidin); Actinidia deliciosa [Homaei 2015]
- 730 mM-1 s-1 for N-alpha-benzyloxycarbonyl-L-lysine 4-nitrophenyl ester (pH 6.5, 27°C); Actinidia deliciosa [Chalabi 2014]

Specific activity:
- 0.033 µmol/min/mg (isoenzyme KP2); Actinidia chinensis [Sugiyama 1996]
- 0.034 µmol/min/mg (isoenzyme KP3); Actinidia chinensis [Sugiyama 1996]
- 0.04 µmol/min/mg (isoenzyme KP1); Actinidia chinensis [Sugiyama 1996]
- 0.051 µmol/min/mg (isoenzyme KP5); Actinidia chinensis [Sugiyama 1996]
- 0.177 µmol/min/mg (isoenzyme KP6); Actinidia chinensis [Sugiyama 1996]
- 0.197 µmol/min/mg (isoenzyme KP4); Actinidia chinensis [Sugiyama 1996]

Function:
- the enzyme increases intestinal permeability in both in vivo (mice) and in vitro (Caco-2 cell culture) models. The food allergen with intrinsic proteolytic activity can compromise the gut epithelial barrier, contributing to the sensitization process in food allergy pathogenesis; Actinidia deliciosa [Grozdanovic 2016]
- metabolism (active actinidin retains its primary structure and proteolytic activity after 2 h of simulated gastric digestion, followed by 2 h of intestinal digestion); Actinidia deliciosa [Grozdanovic 2014]
- physiological function (actinidin disrupts the epithelial barrier function of human intestinal T84 cells by degrading the tight junction protein occludin. Exposure of T84 cells to biologically active actinidin significantly decreases the transepithelial resistance across the intestinal epithelial monolayers); Actinidia deliciosa [Cavic 2014]
- physiological function (actinidin is both immunogenic and allergenic at relatively low doses. Vigorous IgG and IgG1 antibody and high titre IgE antibody responses are recorded in response to actinidin); Actinidia deliciosa [Dearman 2014]
- physiological function (actinidin is important in monoallergy to kiwifruit); Actinidia chinensis [Bublin 2010]

Localisation:
- plasma membrane (actinidin is present in small cells, but not large cells in the outer pericarp of mature Actinidia deliciosa fruit at harvest. Within the small cells, actinidin is localised diffusely in the vacuole, associated with the plasma membrane, and in a layer in the plastids near starch granules); Actinidia deliciosa [Nieuwenhuizen 2007]
- vacuole (actinidin is present in small cells, but not large cells in the outer pericarp of mature Actinidia deliciosa fruit at harvest. Within the small cells, actinidin is localised diffusely in the vacuole, associated with the plasma membrane, and in a layer in the plastids near starch granules); Actinidia deliciosa [Nieuwenhuizen 2007]

Source tissue:
- fruit; Actinidia chinensis, Actinidia deliciosa [Carne 1978, Baker 1977, Baker 1976, Baker 1973, McDowall 1970, Pastorello 1998, Morimoto 2004, Morimoto 2006, Mostafaie 2008, Lee 2007, Bublin 2010, Morimoto 2009, Kunii 2010, Aminlari 2009, Grozdanovic 2012, Nieuwenhuizen 2012]
- fruit (actinidin mRNAs for acidic and basic proteins are expressed at comparable levels throughout ripening. Actinidin mRNA expression is highest in fruit at harvest, expression decreases as fruit ripened and is much lower in the core compared with outer pericarp tissue. Low levels of a basic actinidin protein (KFAct2a) in ripe Actinidia chinensis fruit. Extremely high levels of an acidic actinidin protein (KFAct1a) is detected in Actinidia chinensis EM4 fruit. This acidic protein appears to be absent in Actinidia chinensis Hort16A); Actinidia chinensis [Nieuwenhuizen 2007]
- fruit (actinidin mRNAs for acidic and basic proteins are expressed at comparable levels throughout ripening. Actinidin mRNA expression is highest in fruit at harvest, expression decreases as fruit ripened and is much lower in the core compared with outer pericarp tissue. Low levels of a basic actinidin protein (KFAct2a) in ripe Actinidia deliciosa fruit. Extremely high levels of an acidic actinidin protein (KFAct1a) is detected in Actinidia deliciosa fruit. Both the basic and acidic actinidin isoforms in Actinidia deliciosa are active cysteine proteases); Actinidia deliciosa [Nieuwenhuizen 2007]
- fruit (compared to Act d 8 and Act c 8, Act d 1 transcript is stronger expressed as determined by RT-PCR); Actinidia chinensis [Oberhuber 2008]
- fruit (juice); Actinidia chinensis [Sugiyama 1996]
- juice; Actinidia chinensis [Stepek 2006]
- pericarp (actinidin is present in small cells, but not large cells in the outer pericarp of mature Actinidia deliciosa fruit at harvest. Within the small cells, actinidin is localised diffusely in the vacuole, associated with the plasma membrane, and in a layer in the plastids near starch granules); Actinidia deliciosa [Nieuwenhuizen 2007]
- pulp; Actinidia deliciosa [Cavic 2012, Grozdanovic 2016]
- sarcocarp; Actinidia chinensis [Kaneda 1987]

Variants:
- P75Q (the mutant shows reduced activity compared tot he wild type enzyme); Actinidia chinensis, Actinidia deliciosa [Nieuwenhuizen 2012]
- proteolytic modification (the enzyme is secreted in an inactive form as zymogen, named actininidin, which has a MW of 39000 Da); Actinidia chinensis [Pastorello 1998]
- S68G (inactive); Actinidia chinensis, Actinidia deliciosa [Nieuwenhuizen 2012]
- S68G/P75Q (the mutant shows reduced activity compared tot he wild type enzyme); Actinidia chinensis, Actinidia deliciosa [Nieuwenhuizen 2012]

Subunits:
- x * 22000, active enzyme, SDS-PAGE; Actinidia deliciosa [Grozdanovic 2012]
- x * 23500, SDS-PAGE; Actinidia chinensis [Sugiyama 1996]
- x * 23500, calculation from amino acid composition; Actinidia chinensis [Baker 1980b]
- x * 24000, SDS-PAGE; Actinidia arguta, Actinidia chinensis, Actinidia deliciosa [Yogavel 2010, Nieuwenhuizen 2012]
- x * 27000, SDS-PAGE; Actinidia chinensis [Tello-Solis 1995]
- x * 27445, calculation from amino acid sequence; Actinidia chinensis [Pastorello 1998]
- x * 30000, SDS-PAGE; Actinidia chinensis [Pastorello 1998]
- x * 30000, thermally inactivated enzyme, SDS-PAGE; Actinidia deliciosa [Grozdanovic 2012]

Molecular weight:
- 12800 Da (gel filtration); Actinidia chinensis [McDowall 1970]
- 22000 Da (x * 22000, active enzyme, SDS-PAGE); Actinidia deliciosa [Grozdanovic 2012]
- 23000 Da (SDS-PAGE); Actinidia chinensis [Aminlari 2009]
- 23500 Da (x * 23500, SDS-PAGE); Actinidia chinensis [Sugiyama 1996]
- 23500 Da (x * 23500, calculation from amino acid composition); Actinidia chinensis [Baker 1980b]
- 23880 Da (MALDI-TOF); Actinidia deliciosa [Grozdanovic 2014]
- 24000 Da (x * 24000, SDS-PAGE); Actinidia arguta, Actinidia chinensis, Actinidia deliciosa [Yogavel 2010, Nieuwenhuizen 2012]
- 26000 Da (high speed equilibrium method); Actinidia chinensis [Boland 1972]
- 27000 Da (SDS-PAGE); Actinidia chinensis [Bublin 2010]
- 27000 Da (x * 27000, SDS-PAGE); Actinidia chinensis [Tello-Solis 1995]
- 27445 Da (x * 27445, calculation from amino acid sequence); Actinidia chinensis [Pastorello 1998]
- 30000 Da (x * 30000, SDS-PAGE); Actinidia chinensis [Pastorello 1998]
- 30000 Da (x * 30000, thermally inactivated enzyme, SDS-PAGE); Actinidia deliciosa [Grozdanovic 2012]

pH optimum:
- 5-6; Actinidia chinensis [McDowall 1970]
- 5-6.5; Actinidia chinensis [Boland 1972]
- 5-7 (benzoyl-L-Arg ethyl ester); Actinidia chinensis [Brocklehurst 1989]
- 5.5 (efficient proteolytic activity towards casein); Actinidia deliciosa [Chalabi 2014]
- 6 (assay at); Actinidia deliciosa [Tuppo 2008]
- 6.5 (assay at); Actinidia deliciosa [Chalabi 2014]
- 7 (optimal temperature, free actinidin); Actinidia deliciosa [Homaei 2015]
- 7.2 (assay at); Actinidia deliciosa [Puglisi 2014]
- 8.5 (assay at); Actinidia deliciosa [Homaei 2015]
- 8.5 (optimal temperature, immobilized actinidin); Actinidia deliciosa [Homaei 2015]

pH range:
- 3.5-8.8 (about 45% of maximal activity at pH 3.5 and at pH 8.8); Actinidia chinensis [McDowall 1970]
- 7-8.5 (efficient digestion of type I and type II collagen); Actinidia deliciosa [Mostafaie 2008]

Temperature optimum:
- 20 °C (assay at); Actinidia deliciosa [Homaei 2015]
- 27 °C (assay at); Actinidia deliciosa [Chalabi 2014]
- 37 °C (assay at); Actinidia deliciosa [Mostafaie 2008, Tuppo 2008]
- 40 °C (optimal temperature, free actinidin); Actinidia deliciosa [Homaei 2015]
- 55 °C (assay at); Actinidia deliciosa [Puglisi 2014]
- 60 °C (optimal temperature, immobilized actinidin); Actinidia deliciosa [Homaei 2015]

pH stability:
- thermal stability of Act d 1 and Act d 2 is strongly pH dependent. Act d 1 is irreversibly destabilized in acidic solutions (pH 3.5); Actinidia deliciosa [Bublin 2008]
- 2.1 (1-2 s, 40% of the catalytic sites survive); Actinidia chinensis [Salih 1987]
- 2.4 (1-2 s, 75% of the catalytic sites survive); Actinidia chinensis [Salih 1987]
- 2.5 (above, 1-2 s, stable); Actinidia chinensis [Salih 1987]
- 3-12 (immobilized actinidin is more stable than free form at pH 3 and pH 12 after 60 min incubation leading to 30% residual activity of immobilized form and complete inactivation of the free form); Actinidia deliciosa [Homaei 2015]

Thermal stability:
- 35 °C (24 h, inactivation of enzyme in fresh kiwi extract); Actinidia deliciosa [Zhu 2018]
- 40 °C (9 h, inactivation of enzyme in fresh kiwi extract); Actinidia deliciosa [Zhu 2018]
- 45 °C (1 h, inactivation of enzyme in fresh kiwi extract); Actinidia deliciosa [Zhu 2018]
- 50 °C (20 min, inactivation of enzyme in fresh kiwi extract); Actinidia deliciosa [Zhu 2018]
- 55 °C (10 min, inactivation of enzyme in fresh kiwi extract); Actinidia deliciosa [Zhu 2018]
- 60 °C (3 min, inactivation of enzyme in fresh kiwi extract); Actinidia deliciosa [Zhu 2018]
- 65 °C (3 min, inactivation of enzyme in fresh kiwi extract); Actinidia deliciosa [Zhu 2018]
- 70 °C (half life: 12 min free actinidin); Actinidia deliciosa [Homaei 2015]
- 80 °C (half life: 4 min free actinidin, 32 min immobilized actinidin); Actinidia deliciosa [Homaei 2015]
- 95 °C (the enzyme is thermally inactivated after 5 min at 95°C); Actinidia deliciosa [Grozdanovic 2012]

Stability:
- active actinidin retains its primary structure and proteolytic activity after 2 h of simulated gastric digestion, followed by 2 h of intestinal digestion; Actinidia deliciosa [Grozdanovic 2014]

Storage:
- 20°C, 30 days, free actinidin shows no activity while immobilized actinidin shows 90% activity; Actinidia deliciosa [Homaei 2015]
- 4°C, 60 days, free actinidin shows no activity while immobilized actinidin shows 80% activity; Actinidia deliciosa [Homaei 2015]
- 4°C, crystalline enzyme, resuspended in dialysis buffer at pH 4, stable for several months; Actinidia chinensis [McDowall 1970]

Oxidation stability:
- inactivated by methylene blue-catalyzed photooxidation, at pH 7.9 and 20°C. The rate of inactivation is pH-dependent and becomes slower at lower pH values; Actinidia chinensis [Kaneda 1987]

Organic solvents:
- acetonitrile (stopped-flow spectral analysis of increasing content of co-solvent acetonitrile on kinetics. With low acetonitrile content, plots of reaction are linear, increasing the acetonitrile content results in marked deviations of the plots from linearity with a rate minimum around [S]0 of 0.15 mM); Actinidia chinensis [Reid 2004]
- dimethyl sulfoxide (comparison of effect on reaction kinetics with acetonitrile); Actinidia chinensis [Reid 2004]

Crystal structure:
- hanging drop vapor diffusion method, using 30 mM CdCl2 and 30% (w/v) PEG 400 in 0.1 M sodium acetate pH 4.6, at 15°C; Actinidia arguta [Yogavel 2010]

Cloning:
- expressed in Nicotiana benthamiana T1, T2, T3, and T4 transgenic lines; Actinidia chinensis, Actinidia deliciosa [Nieuwenhuizen 2012]
- expression in Escherichia coli as inclusion bodies; Actinidia chinensis [Lee 2007]

Purification:
- Act d 1 is purified from kiwifruit extracts by covalent chromatography using activated thiopropyl sepharose 6B; Actinidia deliciosa [Bublin 2008]
- actinidin can be separated into six proteases, named KP1, KP2, KP3, KP4, KP5 and KP6; Actinidia chinensis [Sugiyama 1996]
- Actinidin is purified from the soluble fraction of kiwi fruit by ion exchange chromatography on DE-52 and Mono-Q columns; Actinidia deliciosa [Tuppo 2008]
- ammonium sulfate precipitation and DEAE-Sephadex gel filtration; Actinidia chinensis [Aminlari 2009]
- DEAE-Sephadex A-50 gel filtration and SP-Sephadex C-50 gel filtration; Actinidia deliciosa [Grozdanovic 2012, Cavic 2012]
- multiple forms; Actinidia chinensis [Tello-Solis 1995]
- the enzyme fraction is precipitated from kiwifruit extract by 60% saturation of ammonium sulfate. The precipitate is redissolved in 50 mM citrate buffer (pH 5.5) and dialyzed overnight against this buffer. The dialyzate is loaded into a DEAE-Sepharose Fast Flow column, which pre-equilibrated with the same buffer. The adsorbed fractions are eluted with 0.0-1 M linear gradient of sodium chloride in the buffer; Actinidia deliciosa [Mostafaie 2008]

Application:
- biotechnology (actinidin might be utilized to eliminate the milk fat globule membranes (MFGM) protein residues from cream and its derivatives); Actinidia deliciosa [Puglisi 2014]
- food industry (actinidin is used as a beef tenderizer, use of actinidin-tenderized beef significantly improves emulsion stability, texture, and organoleptic properties of the sausage product); Actinidia chinensis [Aminlari 2009]
- food industry (the enzyme can be used in meat tenderisation); Actinidia deliciosa [Zhu 2018]
- food industry actinidin, particularly at level 20 unit/g of skin, can be used to improve the yield and properties of gelatin from bovine skin; Actinidia deliciosa [Ahmad 2019]
- medicine (actinidin is a biomarker of kiwifruit allergy); Actinidia deliciosa [Grozdanovic 2012]
- medicine (dental plaque is a causative factor for oral disease and a potential reservoir for respiratory infection in the elderly. Therefore, there is a critical need for the development of effective methods to remove oral biofilm. Proteases reduce oral biofilm in vivo in elderly subjects. Tablets containing actinidin remove tongue coating in elderly subjects. Oral Actinomyces biofilm is significantly reduced by the proteases papain, actinidin and trypsin. Papain and trypsin effectively digest the major fimbrial proteins, FimP and FimA, from Actinomyces. Actinidin, papain and trypsin reduce multispecies biofilm that is reconstructed in vitro. Papain and trypsin inhibit formation of multispecies biofilm in vitro); Actinidia chinensis [Mugita 2017]
- medicine (the enzyme increases intestinal permeability in both in vivo (mice) and in vitro (Caco-2 cell culture) models. The food allergen with intrinsic proteolytic activity can compromise the gut epithelial barrier, contributing to the sensitization process in food allergy pathogenesis); Actinidia deliciosa [Grozdanovic 2016]
- medicine (to isolate major kiwifruit allergens a large group of kiwi-sensitized patients with different clinical symptoms are investigated. The three major IgE-binding proteins from kiwifruit extracts are isolated and characterized. The isolated kiwifruit allergens are: actinidin Act d 1, glycosylated thaumatin-like Act d 2 and a novel 40 kDa glycoprotein designated as Act d 3.02. Specific IgE to each of the three allergens is found in over 60% of sera from kiwi-sensitized patients, and Act d 1 and Act d 2 induces positive SPT responses in over 50% of the tested patients. A significant link between IgE levels to Act d 1 and Act d 3 and anaphylaxis is uncovered. Act d 1, Act d 2 and Act d 3 are major allergens in the population studied. Severe symptoms after kiwi ingestion are associated with high IgE levels to Act d 1 and Act d 3); Actinidia deliciosa [Palacin 2008]
- molecular biology (actinidin compared with type II or IV collagenase isolates intact human umbilical vein endothelial cells, hepatocytes, and thymic epithelial cells with viability more than 90%); Actinidia deliciosa [Mostafaie 2008]
- nutrition (actinidin induces protease-dependent morphology changes of T84 human colorectal adenocarcinoma cells leading to cell rounding and desquamation of the epithelial monolayer, without affecting cell viability); Actinidia deliciosa [Cavic 2012]
- synthesis (the enzyme can be used efficiently for hydrolysis of collagen and isolation of different cell populations from various solid tissues); Actinidia deliciosa [Mostafaie 2008]

Names used:
- Act d 1; Actinidia chinensis, Actinidia deliciosa [Oberhuber 2008, Bublin 2008, Grozdanovic 2012, Cavic 2012]
- ACT1A-1 (major isoform); Actinidia chinensis, Actinidia deliciosa [Nieuwenhuizen 2012]
- ACT1A-2 (minor isoform); Actinidia chinensis, Actinidia deliciosa [Nieuwenhuizen 2012]
- Actd1; Actinidia deliciosa [Grozdanovic 2016]
- actinidain; Actinidia chinensis [Stepek 2006]
- actinidin; Actinidia deliciosa, Actinidia chinensis, Actinidia arguta [Mostafaie 2008, Palacin 2008, Tuppo 2008, Oberhuber 2008, Bublin 2008, Bublin 2010, Aminlari 2009, Yogavel 2010, Grozdanovic 2012, Cavic 2012, Nieuwenhuizen 2012, Chalabi 2014, Grozdanovic 2013, Puglisi 2014, Cavic 2014, Homaei 2015, Dearman 2014, Grozdanovic 2014, Mugita 2017]

Organism:
- var. deliciosa cv Hayward; Actinidia deliciosa [Lucas 2007]

References:
[Brocklehurst 1989] Brocklehurst, K.; O'Driscoll, M.; Kowlessur, D.; Phillips, I.R.; Templeton, W.; Thomas, E.W.; Topham, C.M.; Wharton, C.W. The interplay of electrostatic and binding interactions determining active centre chemistry and catalytic activity in actinidin and papain [letter (1989), Biochem. J., 257, 309-310.
[Sugiyama 1996] Sugiyama, S.; Ohtsuki, K.; Sato, K.; Kawabata, M. Purification and characterization of six kiwifruit proteases isolated with two ion-exchange resins, Toyopearl-Super Q and Bakerbond WP-PEI (1996), Biosci. Biotechnol. Biochem., 60, 1994-2000.
[Salih 1987] Salih, E.; Malthouse, J.P.G.; Kowlessur, S.; Jarvis, M.; O'Driscoll, M.; Brocklehurst, K. Differences in the chemical and catalytic characteristics of two crystallographically identical enzyme catalytic sites. Characterization of actinidin and papain by a combination of pH-dependent substrate catalysis kinetics and reactivity probe studies tar (1987), Biochem. J., 247, 181-193.
[Kaneda 1987] Kaneda, M.; Tomita, Y.; Tominaga, N. Photochemical oxidation of actinidin, a thiol protease from Actinidia chinensis (1987), Experientia, 43, 318-319.
[Brocklehurst 1981] Brocklehurst, K.; Baines, B.S.; Malthouse, J.P.G. Differences in the interaction of the catalytic groups of the active centres of actinidin and papain. Rapid purification of fully active actinidin by covalent chromatography and characterization of its active centre by use of two-protonic-state reactivity probes (1981), Biochem. J., 197, 739-746.
[Baker 1980a] Baker, E.N.; Boland, M.J.; Calder, P.C.; Hardman, M.J. The specificity of actinidin and its relationship to the structure of the enzyme (1980), Biochim. Biophys. Acta, 616, 30-34.
[Baker 1980b] Baker, E.N. Structure of actinidin after refinement at 1.7 A resolution (1980), J. Mol. Biol., 141, 441-484.
[Carne 1978] Carne, A.; Moore, C.H. The amino acid sequence of the tryptic peptides from actinidin, a proteolytic enzyme from the fruit of Actinidia chinensis (1978), Biochem. J., 173, 73-83.
[Boland 1973] Boland, M.J.; Hardman, M.J. The actinidin-catalysed hydrolysis of N-a-benzyloxycarbonyl-L-lysine p-nitrophenyl ester. pH dependence and mechanism (1973), Eur. J. Biochem., 36, 575-582.
[Baker 1977] Baker, E.N. Structure of actinidin: details of the polypeptide chain conformation and active site from an electron density map at 2-8 A resolution (1977), J. Mol. Biol., 115, 263-277.
[Baker 1976] Baker, E.N. The structure of actinidin at 5-5 A resolution (1976), J. Mol. Biol., 101, 185-196.
[Baker 1973] Baker, E.N. Preliminary crystallographic data for actinidin, a thiol protease from Actinidia chinensis (1973), J. Mol. Biol., 74, 411-412.
[Boland 1972] Boland, M.J.; Hardman, M.J. Kinetic studies on the thiol protease from Actinidia chinensis (1972), FEBS Lett., 27, 282-284.
[McDowall 1970] McDowall, M.A. Anionic proteinase from Actinidia chinensis. Preparation and properties of the crystalline enzyme (1970), Eur. J. Biochem., 14, 214-221.
[Tello-Solis 1995] Tello-Solis, S.R.; Valle-Guadarrama, M.E.; Hernandez-Arana, A. Purification and circular dichroism studies of multiple forms of actinidin from Actinidia chinensis (kiwifruit) (1995), Plant Sci., 106, 227-232.
[Pastorello 1998] Pastorello, E.A.; Conti, A.; Pravettoni, V.; Farioli, L.; Rivolta, F.; Ansaloni, R.; Ispano, M.; Incorvais, C.; Giuffrida, M.G.; Ortolani, C. Identification of actinidin as the major allergen of kiwi fruit (1998), J. Allergy Clin. Immunol., 101, 531-537.
[Morimoto 2004] Morimoto, K.; Kunii, S.; Hamano, K.; Tonomura, B. Preparation and structural analysis of actinidain-processed atelocollagen of yellowfin tuna (Thunnus albacares) (2004), Biosci. Biotechnol. Biochem., 68, 861-867.
[Reid 2004] Reid, J.D.; Hussain, S.; Bailey, T.S.; Sonkaria, S.; Sreedharan, S.K.; Thomas, E.W.; Resmini, M.; Brocklehurst, K. Isomerization of the uncomplexed actinidin molecule: kinetic accessibility of additional steps in enzyme catalysis provided by solvent perturbation (2004), Biochem. J., 378, 699-703.
[Morimoto 2006] Morimoto, K.; Furuta, E.; Hashimoto, H.; Inouye, K. Effects of high concentration of salts on the esterase activity and structure of a kiwifruit peptidase, actinidain (2006), J. Biochem., 139, 1065-1071.
[Mostafaie 2008] Mostafaie, A.; Bidmeshkipour, A.; Shirvani, Z.; Mansouri, K.; Chalabi, M. Kiwifruit actinidin: a proper new collagenase for isolation of cells from different tissues (2008), Appl. Biochem. Biotechnol., 144, 123-131.
[Lucas 2007] Lucas, J.S.; Nieuwenhuizen, N.J.; Atkinson, R.G.; Macrae, E.A.; Cochrane, S.A.; Warner, J.O.; Hourihane, J.O. Kiwifruit allergy: actinidin is not a major allergen in the United Kingdom (2007), Clin. Exp. Allergy, 37, 1340-1348.
[Lee 2007] Lee, N.K.; Hahm, Y.T. Isolation of cysteine protease actinidin gene from Chinese wild kiwifruit and its expression in Escherichia coli (2007), Food Sci. Biotechnol., 16, 294-298.
[Nieuwenhuizen 2007] Nieuwenhuizen, N.J.; Beuning, L.L.; Sutherland, P.W.; Sharma, N.N.; Cooney, J.M.; Bieleski, L.R.; Schroeder, R.; MacRae, E.A.; Atkinson, R.G. Identification and characterisation of acidic and novel basic forms of actinidin, the highly abundant cysteine protease from kiwifruit (2007), Funct. Plant Biol., 34, 946-961.
[Stepek 2006] Stepek, G.; Lowe, A.E.; Buttle, D.J.; Duce, I.R.; Behnke, J.M. In vitro and in vivo anthelmintic efficacy of plant cysteine proteinases against the rodent gastrointestinal nematode, Trichuris muris (2006), Parasitology, 132, 681-689.
[Palacin 2008] Palacin, A.; Rodriguez, J.; Blanco, C.; Lopez-Torrejon, G.; Sanchez-Monge, R.; Varela, J.; Jimenez, M.A.; Cumplido, J.; Carrillo, T.; Crespo, J.F.; Salcedo, G. Immunoglobulin E recognition patterns to purified Kiwifruit (Actinidinia deliciosa) allergens in patients sensitized to Kiwi with different clinical symptoms (2008), Clin. Exp. Allergy, 38, 1220-1228.
[Tuppo 2008] Tuppo, L.; Giangrieco, I.; Palazzo, P.; Bernardi, M.L.; Scala, E.; Carratore, V.; Tamburrini, M.; Mari, A.; Ciardiello, M.A. Kiwellin, a modular protein from green and gold kiwi fruits: evidence of in vivo and in vitro processing and IgE binding (2008), J. Agric. Food Chem., 56, 3812-3817.
[Oberhuber 2008] Oberhuber, C.; Bulley, S.M.; Ballmer-Weber, B.K.; Bublin, M.; Gaier, S.; DeWitt, A.M.; Briza, P.; Hofstetter, G.; Lidholm, J.; Vieths, S.; Hoffmann-Sommergruber, K. Characterization of Bet v 1-related allergens from kiwifruit relevant for patients with combined kiwifruit and birch pollen allergy (2008), Mol. Nutr. Food Res., 52 Suppl 2, S230-S240.
[Bublin 2008] Bublin, M.; Radauer, C.; Knulst, A.; Wagner, S.; Scheiner, O.; Mackie, A.R.; Mills, E.N.; Breiteneder, H. Effects of gastrointestinal digestion and heating on the allergenicity of the kiwi allergens Act d 1, actinidin, and Act d 2, a thaumatin-like protein (2008), Mol. Nutr. Food Res., 52, 1130-1139.
[Bublin 2010] Bublin, M.; Pfister, M.; Radauer, C.; Oberhuber, C.; Bulley, S.; Dewitt, A.M.; Lidholm, J.; Reese, G.; Vieths, S.; Breiteneder, H.; Hoffmann-Sommergruber, K.; Ballmer-Weber, B.K. Component-resolved diagnosis of kiwifruit allergy with purified natural and recombinant kiwifruit allergens (2010), J. Allergy Clin. Immunol., 125; 687-94, 694.e1.
[Morimoto 2009] Morimoto, K.; Kawabata, K.; Kunii, S.; Hamano, K.; Saito, T.; Tonomura, B. Characterization of type I collagen fibril formation using thioflavin T fluorescent dye (2009), J. Biochem., 145, 677-684.
[Kunii 2010] Kunii, S.; Morimoto, K.; Nagai, K.; Saito, T.; Sato, K.; Tonomura, B. Actinidain-hydrolyzed type I collagen reveals a crucial amino acid sequence in fibril formation (2010), J. Biol. Chem., 285, 17465-17470.
[Aminlari 2009] Aminlari, M.; Shekarforoush, S.S.; Gheisari, H.R.; Golestan, L. Effect of actinidin on the protein solubility, water holding capacity, texture, electrophoretic pattern of beef, and on the quality attributes of a sausage product (2009), J. Food Sci., 74, C221-C226.
[Yogavel 2010] Yogavel, M.; Nithya, N.; Suzuki, A.; Sugiyama, Y.; Yamane, T.; Velmurugan, D.; Sharma, A. Structural analysis of actinidin and a comparison of cadmium and sulfur anomalous signals from actinidin crystals measured using in-house copper- and chromium-anode X-ray sources (2010), Acta Crystallogr. Sect. D, 66, 1323-1333.
[Grozdanovic 2012] Grozdanovic, M.; Popovic, M.; Polovic, N.; Burazer, L.; Vuckovic, O.; Atanaskovic-Markovic, M.; Lindner, B.; Petersen, A.; Gavrovic-Jankulovic, M. Evaluation of IgE reactivity of active and thermally inactivated actinidin, a biomarker of kiwifruit allergy (2012), Food Chem. Toxicol., 50, 1013-1018.
[Cavic 2012] Cavic, M.; Grozdanovic, M.; Bajic, A.; Srdic-Rajic, T.; Andus, P.R.; Gavrovic-Jankulovic, M. Actinidin, a protease from kiwifruit, induces changes in morphology and adhesion of T84 intestinal epithelial cells (2012), Phytochemistry, 77, 46-52.
[Nieuwenhuizen 2012] Nieuwenhuizen, N.J.; Maddumage, R.; Tsang, G.K.; Fraser, L.G.; Cooney, J.M.; De Silva, H.N.; Green, S.; Richardson, K.A.; Atkinson, R.G. Mapping, complementation, and targets of the cysteine protease actinidin in kiwifruit (2012), Plant Physiol., 158, 376-388.
[Chalabi 2014] Chalabi, M.; Khademi, F.; Yarani, R.; Mostafaie, A. Proteolytic activities of kiwifruit actinidin (Actinidia deliciosa cv. Hayward) on different fibrous and globular proteins: a comparative study of actinidin with papain (2014), Appl. Biochem. Biotechnol., 172, 4025-4037.
[Grozdanovic 2013] Grozdanovic, M.M.; Drakulic, B.J.; Gavrovic-Jankulovic, M. Conformational mobility of active and E-64-inhibited actinidin (2013), Biochim. Biophys. Acta, 1830, 4790-4799.
[Puglisi 2014] Puglisi, I.; Petrone, G.; Lo Piero, A. A kiwi juice aqueous solution as coagulant of bovine milk and its potential in Mozzarella cheese manufacture (2014), Food Bioprod. Process., 92, 67-72.
[Cavic 2014] Cavic, M.; Grozdanovic, M.M.; Bajic, A.; Jankovic, R.; Andjus, P.R.; Gavrovic-Jankulovic, M. The effect of kiwifruit (Actinidia deliciosa) cysteine protease actinidin on the occludin tight junction network in T84 intestinal epithelial cells (2014), Food Chem. Toxicol., 72, 61-68.
[Homaei 2015] Homaei, A.; Etemadipour, R. Improving the activity and stability of actinidin by immobilization on gold nanorods (2015), Int. J. Biol. Macromol., 72, 1176-1181.
[Dearman 2014] Dearman, R.J.; Beresford, L.; Foster, E.S.; McClain, S.; Kimber, I. Characterization of the allergenic potential of proteins: an assessment of the kiwifruit allergen actinidin (2014), J. Appl. Toxicol., 34, 489-497.
[Grozdanovic 2014] Grozdanovic, M.M.; Ostojic, S.; Aleksic, I.; Andjelkovic, U.; Petersen, A.; Gavrovic-Jankulovic, M. Active actinidin retains function upon gastro-intestinal digestion and is more thermostable than the E-64-inhibited counterpart (2014), J. Sci. Food Agric., 94, 3046-3052.
[Mugita 2017] Mugita, N.; Nambu, T.; Takahashi, K.; Wang, P.L.; Komasa, Y. Proteases, actinidin, papain and trypsin reduce oral biofilm on the tongue in elderly subjects and in vitro (2017), Arch. Oral Biol., 82, 233-240 .
[Grozdanovic 2016] Grozdanovic, M.M.; Cavic, M.; Nesic, A.; Andjelkovic, U.; Akbari, P.; Smit, J.J.; Gavrovic-Jankulovic, M. Kiwifruit cysteine protease actinidin compromises the intestinal barrier by disrupting tight junctions (2016), Biochim. Biophys. Acta, 1860, 516-526 .
[Ahmad 2019] Ahmad, T.; Ismail, A.; Ahmad, S.; Khalil, K.; Teik Kee, L.; Awad, E.; Sazili, A. Physicochemical characteristics and molecular structures of gelatin extracted from bovine skin effects of actinidin and papain enzymes pretreatment (2019), Int. J. Food Prop., 22, 138-153 .
[Zhu 2018] Zhu, X.; Kaur, L.; Boland, M. Thermal inactivation of actinidin as affected by meat matrix (2018), Meat Sci., 145, 238-244 .